Pathway: phylloquinone biosynthesis
Organism: Prochlorococcus marinus (strain MIT 9515)

Class: Cofactor biosynthesis

Member: 1,4-dihydroxy-2-naphthoyl-CoA hydrolase, gene P9515_02021, UniProt A2BUF0, EC 3.1.2.28
  1,4-dihydroxy-2-naphthoyl-CoA + H2O = 1,4-dihydroxy-2-naphthoate + CoA + H(+) [RHEA:26309]
  Function: Catalyzes the hydrolysis of 1,4-dihydroxy-2-naphthoyl-CoA (DHNA-CoA) to 1,4-dihydroxy-2-naphthoate (DHNA), a reaction involved in phylloquinone (vitamin K1) biosynthesis.
  Evidence for the pathway: by sequence model
Member: 2-succinyl-5-enolpyruvyl-6-hydroxy-3-cyclohexene-1-carboxylate synthase, gene menD (P9515_06721), UniProt A2BVS0, EC 2.2.1.9
  isochorismate + 2-oxoglutarate + H(+) = 5-enolpyruvoyl-6-hydroxy-2-succinyl-cyclohex-3-ene-1-carboxylate + CO2 [RHEA:25593]
  Cofactors: Mg(2+), Mn(2+), thiamine diphosphate
  Evidence for the pathway: by sequence model
